A lipid-related gene of Saccharomyces cerevisiae S288c (LIPID MAPS Proteome Database).

Subcellular Location: Lipid droplet {ECO:0000269 PubMed:10515935}. Membrane {ECO:0000269 PubMed:10515935}; Peripheral membrane protein {ECO:0000269 PubMed:10515935}.
Subcellular Location: Lipid droplet . Membrane ; Peripheral membrane protein .
GO process: aerobic respiration (IEP)
GO component: lipid particle (IDA); membrane (IEA)

Name of this entry: PET10, Pet10p (Saccharomyces cerevisiae S288c).